Participants:
- 2 x N(omega)-hydroxy-L-arginine [N5-[(hydroxyamino)(imino)methyl]-L-ornithinium(1+)]: CHEBI:60107; formula C6H15N4O3, charge 1; SMILES [NH2+]=C(NO)NCCC[C@H]([NH3+])C(=O)[O-]
- 2 x O2 [dioxygen]: CHEBI:15379; formula O2, charge 0; SMILES O=O
- NADH [NADH(2−)]: CHEBI:57945; formula C21H27N7O14P2, charge -2; SMILES NC(=O)C1=CN([C@@H]2O[C@H](COP(=O)([O-])OP(=O)([O-])OC[C@H]3O[C@@H](n4cnc5c(N)ncnc54)[C@H](O)[C@@H]3O)[C@@H](O)[C@H]2O)C=CC1
- 2 x L-citrulline [L-citrulline zwitterion]: CHEBI:57743; formula C6H13N3O3, charge 0; SMILES NC(=O)NCCC[C@H]([NH3+])C(=O)[O-]
- 2 x nitric oxide: CHEBI:16480; formula NO, charge 0; SMILES [N]=O
- 2 x H2O [water]: CHEBI:15377; formula H2O, charge 0; SMILES O
- NAD(+) [NAD(1−)]: CHEBI:57540; formula C21H26N7O14P2, charge -1; SMILES NC(=O)c1ccc[n+]([C@@H]2O[C@H](COP(=O)([O-])OP(=O)([O-])OC[C@H]3O[C@@H](n4cnc5c(N)ncnc54)[C@H](O)[C@@H]3O)[C@@H](O)[C@H]2O)c1
- H(+) [hydron]: CHEBI:15378; formula H, charge 1; SMILES [H+]
Reaction SMILES (left to right): [NH2+]=C(NO)NCCC[C@H]([NH3+])C(=O)[O-].[NH2+]=C(NO)NCCC[C@H]([NH3+])C(=O)[O-].NC(=O)C1=CN([C@@H]2O[C@H](COP(=O)([O-])OP(=O)([O-])OC[C@H]3O[C@@H](N4C=NC5=C4N=CN=C5N)[C@H](O)[C@@H]3O)[C@@H](O)[C@H]2O)C=CC1.O=O.O=O>>NC(=O)NCCC[C@H]([NH3+])C(=O)[O-].NC(=O)NCCC[C@H]([NH3+])C(=O)[O-].[N]=O.[N]=O.NC(=O)C1=CC=C[N+]([C@@H]2O[C@H](COP(=O)([O-])OP(=O)([O-])OC[C@H]3O[C@@H](N4C=NC5=C4N=CN=C5N)[C@H](O)[C@@H]3O)[C@@H](O)[C@H]2O)=C1.[H]O[H].[H]O[H].[H+]
Status: approved, chemically balanced.

Literature: PMID:19805284, PMID:18316370

These participants make up RHEA:33935: 2 N(omega)-hydroxy-L-arginine + NADH + 2 O2 = 2 L-citrulline + 2 nitric oxide + NAD(+) + 2 H2O + H(+)
